Dianteisoheptadecanoylphosphatidylethanolamine (cpd15696) in ModelSEED biochemistry

formula C39H78NO8P, charge 0, mass 719.0

Formed in:
- 2 H+ + Dianteisoheptadecanoylphosphatidylserine <=> CO2 + Dianteisoheptadecanoylphosphatidylethanolamine (rxn10233, EC 4.1.1.65)
Consumed in:
- 0.01816 phosphatidylethanolamine ditetradecanoyl + 0.07327 phosphatidylethanolamine dihexadecanoyl + 0.02483 phosphatidylethanolamine dioctadecanoyl + 0.005699 Phosphatidylglycerol ditetradecanoyl + 0.02308 Phosphatidylglycerol dihexadecanoyl + 0.007846 Phosphatidylglycerol dioctadecanoyl + 0.05369 Diisoheptadecanoylphosphatidylethanolamine + 0.1262 Dianteisoheptadecanoylphosphatidylethanolamine + 0.008684 Diisotetradecanoylphosphatidylethanolamine + 0.1459 Diisopentadecanoylphosphatidylethanolamine + 0.2473 Dianteisopentadecanoylphosphatidylethanolamine + 0.0341 Diisohexadecanoylphosphatidylethanolamine + 0.008709 Triglucosyl-1,2 dipalmitoylglycerol + 0.002095 Triglucosyl-1,2 dimyristoylglycerol + 0.003029 Triglucosyl-1,2 distearoylglycerol + 0.006468 Triglucosyl-1,2 diisoheptadecanoylglycerol + 0.0152 Triglucosyl-1,2 dianteisoheptadecanoylglycerol + 0.001002 Triglucosyl-1,2 diisotetradecanoylglycerol + 0.0171 Triglucosyl-1,2 diisopentadecanoylglycerol + 0.02897 Triglucosyl-1,2 dianteisopentadecanoylglycerol + 0.004053 Triglucosyl-1,2 diisohexadecanoylglycerol + 0.01694 Diisoheptadecanoylphosphatidylglycerol + 0.03982 Dianteisoheptadecanoylphosphatidylglycerol + 0.002726 Diisotetradecanoylphosphatidylglycerol + 0.04589 Diisopentadecanoylphosphatidylglycerol + 0.07776 Dianteisopentadecanoylphosphatidylglycerol + 0.01074 Diisohexadecanoylphosphatidylglycerol + 0.01447 Diglucosyl-1,2 dipalmitoylglycerol + 0.003517 Diglucosyl-1,2 dimyristoylglycerol + 0.004989 Diglucosyl-1,2 distearoylglycerol + 0.0107 Diglucosyl-1,2 diisoheptadecanoylglycerol + 0.02515 Diglucosyl-1,2 dianteisoheptadecanoylglycerol + 0.001682 Diglucosyl-1,2 diisotetradecanoylglycerol + 0.02855 Diglucosyl-1,2 diisopentadecanoylglycerol + 0.04838 Diglucosyl-1,2 dianteisopentadecanoylglycerol + 0.006735 Diglucosyl-1,2 diisohexadecanoylglycerol + 0.01119 Monoglucosyl-1,2 dipalmitoylglycerol + 0.00276 Monoglucosyl-1,2 dimyristoylglycerol + 0.003807 Monoglucosyl-1,2 distearoylglycerol + 0.008216 Monoglucosyl-1,2 diisoheptadecanoylglycerol + 0.01931 Monoglucosyl-1,2 dianteisoheptadecanoylglycerol + 0.00132 Monoglucosyl-1,2 diisotetradecanoylglycerol + 0.02224 Monoglucosyl-1,2 diisopentadecanoylglycerol + 0.03768 Monoglucosyl-1,2 dianteisopentadecanoylglycerol + 0.005208 Monoglucosyl-1,2 diisohexadecanoylglycerol + 0.002845 Palmitoyllysylphophatidylglycerol + 0.0006934 Myristoyllysylphophatidylglycerol + 0.0009777 Stearoyllysylphophatidylglycerol + 0.0021 Isoheptadecanoyllysylphophatidylglycerol + 0.004935 Anteisoheptadecanoyllysylphophatidylglycerol + 0.0003316 Isotetradecanoyllysylphophatidylglycerol + 0.005621 Isopentadecanoyllysylphophatidylglycerol + 0.009523 Anteisopentadecanoyllysylphophatidylglycerol + 0.001324 Isohexadecanoyllysylphophatidylglycerol + 0.0005977 Palmitoylcardiolipin (B. subtilis) + 0.0001484 Myristoylcardiolipin (B. subtilis) + 0.0002022 Stearoylcardiolipin (B. subtilis) + 0.0004375 Isoheptadecanoylcardiolipin (B. subtilis) + 0.001028 Anteisoheptadecanoylcardiolipin (B. subtilis) + 0.001192 Isopentadecanoylcardiolipin (B. subtilis) + 0.002019 Anteisopentadecanoylcardiolipin (B. subtilis) + 0.0002781 Isohexadecanoylcardiolipin (B. subtilis) <=> Lipid composition of B. subtilis (rxn10201)
- 6.06e-05 phosphatidylethanolamine ditetradecanoyl + 5.57e-05 phosphatidylethanolamine dihexadecanoyl + 5.15e-05 phosphatidylethanolamine dioctadecanoyl + 5.78e-05 Phosphatidylglycerol ditetradecanoyl + 5.33e-05 Phosphatidylglycerol dihexadecanoyl + 4.95e-05 Phosphatidylglycerol dioctadecanoyl + 5.35e-05 Diisoheptadecanoylphosphatidylethanolamine + 5.35e-05 Dianteisoheptadecanoylphosphatidylethanolamine + 6.06e-05 Diisotetradecanoylphosphatidylethanolamine + 5.8e-05 Diisopentadecanoylphosphatidylethanolamine + 5.8e-05 Dianteisopentadecanoylphosphatidylethanolamine + 5.57e-05 Diisohexadecanoylphosphatidylethanolamine + 5.14e-05 Diisoheptadecanoylphosphatidylglycerol + 5.14e-05 Dianteisoheptadecanoylphosphatidylglycerol + 5.78e-05 Diisotetradecanoylphosphatidylglycerol + 5.55e-05 Diisopentadecanoylphosphatidylglycerol + 5.55e-05 Dianteisopentadecanoylphosphatidylglycerol + 5.33e-05 Diisohexadecanoylphosphatidylglycerol + 2.85e-05 Palmitoylcardiolipin (B. subtilis) + 3.11e-05 Myristoylcardiolipin (B. subtilis) + 2.63e-05 Stearoylcardiolipin (B. subtilis) + 2.74e-05 Isoheptadecanoylcardiolipin (B. subtilis) + 2.74e-05 Anteisoheptadecanoylcardiolipin (B. subtilis) + 2.97e-05 Isopentadecanoylcardiolipin (B. subtilis) + 2.97e-05 Anteisopentadecanoylcardiolipin (B. subtilis) + 2.85e-05 Isohexadecanoylcardiolipin (B. subtilis) <=> Generic lipid content (rxn11921)
- 0.0006954 Dianteisoheptadecanoylphosphatidylethanolamine + 0.0007541 Dianteisopentadecanoylphosphatidylethanolamine <=> Anteisobranched phosphatidylethanolamine (rxn12467)